L-methionine biosynthesis via de novo pathway in Synechococcus sp. (strain ATCC 27144 / PCC 6301 / SAUG 1402/1) (Anacystis nidulans)

Class: Amino-acid biosynthesis

Sub-pathway: O-acetyl-L-homoserine from L-homoserine
Step 1 of 1: Homoserine O-acetyltransferase, gene metAA (syc1142_c), UniProt Q5N2Y8, EC 2.3.1.31
  L-homoserine + acetyl-CoA = O-acetyl-L-homoserine + CoA [RHEA:13701]
  Location: Cytoplasm
  Evidence for the pathway: by sequence model
